chlorophyllide a biosynthesis II (anaerobic) (PWY-5531)

Organism: Pseudomonas aeruginosa PAO1
Source: PAMDB

Proteins:
Uroporphyrinogen decarboxylase (hemE, PA5034); probable magnesium chelatase (PA2942); Coproporphyrinogen-III oxidase, aerobic (hemF, PA0024); Oxygen-independent coproporphyrinogen-III oxidase (hemN, PA1546); Oxygen-independent coproporphyrinogen-III oxidase-like protein yggW (yggW, PA0386)

Metabolites:
chlorophyllide+a; 131-hydroxy-magnesium-protoporphyrin+IX+13-monomethyl+ester; 131-oxo-magnesium-protoporphyrin+IX+13-monomethyl+ester; NADP+; protochlorophyllide+a; 2,4-divinyl+protochlorophyllide+a; NADPH; S-adenosyl-L-methionine; S-adenosyl-L-homocysteine; magnesium-protoporphyrin+IX+13-monomethyl+ester; H2O; ATP; Mg-protoporphyrin; phosphate; ADP; H+; uroporphyrinogen-III; coproporphyrinogen+III; CO2; oxygen; protoporphyrinogen+IX; protoporphyrin+IX; hydrogen+peroxide